Glycerol 1,2-cyclic phosphate (cpd02451) in ModelSEED biochemistry

formula C3H6O5P, charge -1, mass 153.0; SMILES O=P1([O-])OCC(CO)O1; InChIKey PXLGNXWMKNZOAA-UHFFFAOYSA-M

Synonyms: 1,3,2-Dioxaphospholane-4-methanol; 4-(hydroxymethyl)-1,3,2-dioxaphospholan-2-olate 2-oxide; glycerol 1,2-cyclic phosphate anion

KEGG C03947; MetaCyc CPD-540; ChEBI 57831

Consumed in:
- H2O + Glycerol 1,2-cyclic phosphate => H+ + Glycerol-3-phosphate (rxn01916, EC 3.1.4.42)
- H2O + Glycerol 1,2-cyclic phosphate => H+ + DL-Glyceryl 1-phosphate (rxn11961, EC 3.1.4.42)
- H2O + Glycerol 1,2-cyclic phosphate => H+ + Glycerol-1-phosphate (rxn49070)